lysophosphatidic acid
Rattus norvegicus, Comparative Toxicogenomics Database, MeSH C032881

Lysophosphatidic acid results in increased phosphorylation of protein:
- Akt1, Eif4ebp1, Mtor, Rps6kb1 (PMID 14769825)
- Mapk1, Mapk3 (PMID 11243883)
- Hspb1 (PMID 20864298)
- Ppp1r12a (PMID 25449040)
- Ptk2 (PMID 10537051)

Lysophosphatidic acid results in increased activity of protein:
- Pak1 (PMID 11855845)
- Pld1 (PMID 11243883)
- Rhoa (PMID 15081308)

Lysophosphatidic acid results in increased expression of protein:
- Ccn2 (PMID 15200425)
- Nppa (PMID 25449040)

Interactions in context:
- 1-Butanol inhibits the reaction [lysophosphatidic acid results in increased phosphorylation of AKT1 protein] (PMID 14769825)
- exoenzyme C3, Clostridium botulinum inhibits the reaction [lysophosphatidic acid results in increased phosphorylation of AKT1 protein] (PMID 14769825)
- Simvastatin inhibits the reaction [lysophosphatidic acid results in increased expression of CCN2 protein] (PMID 15200425)
- Y 27632 inhibits the reaction [lysophosphatidic acid results in increased expression of CCN2 protein] (PMID 15200425)
- 1-Butanol inhibits the reaction [lysophosphatidic acid results in increased phosphorylation of EIF4EBP1 protein] (PMID 14769825)
- 2-(4-morpholinyl)-8-phenyl-4H-1-benzopyran-4-one inhibits the reaction [lysophosphatidic acid results in increased phosphorylation of EIF4EBP1 protein] (PMID 14769825)
- 2-butanol inhibits the reaction [lysophosphatidic acid results in increased phosphorylation of EIF4EBP1 protein] (PMID 14769825)
- exoenzyme C3, Clostridium botulinum inhibits the reaction [lysophosphatidic acid results in increased phosphorylation of EIF4EBP1 protein] (PMID 14769825)
- lysophosphatidic acid inhibits the reaction [ENPP2 mutant form results in decreased expression of MBP mRNA] (PMID 18594965)
- MK2i peptide inhibits the reaction [lysophosphatidic acid results in increased phosphorylation of HSPB1 protein] (PMID 20864298)
- SB 203580 inhibits the reaction [lysophosphatidic acid results in increased phosphorylation of HSPB1 protein] (PMID 20864298)
- KNG1 protein inhibits the reaction [[Wortmannin co-treated with lysophosphatidic acid] results in increased phosphorylation of PTK2 protein] (PMID 10537051)
- 1-Butanol inhibits the reaction [PLD1 protein affects the reaction [lysophosphatidic acid results in increased phosphorylation of MAPK1 protein]] (PMID 11243883)
- 2-(2-amino-3-methoxyphenyl)-4H-1-benzopyran-4-one inhibits the reaction [lysophosphatidic acid results in increased phosphorylation of MAPK1 protein] (PMID 12657697)
- Pertussis Toxin inhibits the reaction [lysophosphatidic acid results in increased phosphorylation of MAPK1 protein] (PMID 11243883, 15081308)
- PLD1 protein affects the reaction [lysophosphatidic acid results in increased phosphorylation of MAPK1 protein] (PMID 11243883)
- U 0126 inhibits the reaction [lysophosphatidic acid results in increased phosphorylation of MAPK1 protein] (PMID 12657697)
- 1-Butanol inhibits the reaction [PLD1 protein affects the reaction [lysophosphatidic acid results in increased phosphorylation of MAPK3 protein]] (PMID 11243883)
- 2-(2-amino-3-methoxyphenyl)-4H-1-benzopyran-4-one inhibits the reaction [lysophosphatidic acid results in increased phosphorylation of MAPK3 protein] (PMID 12657697)
- Pertussis Toxin inhibits the reaction [lysophosphatidic acid results in increased phosphorylation of MAPK3 protein] (PMID 11243883, 15081308)
- PLD1 protein affects the reaction [lysophosphatidic acid results in increased phosphorylation of MAPK3 protein] (PMID 11243883)
- U 0126 inhibits the reaction [lysophosphatidic acid results in increased phosphorylation of MAPK3 protein] (PMID 12657697)
- Pertussis Toxin inhibits the reaction [lysophosphatidic acid results in increased expression of NPPA protein] (PMID 15081308)
- Y 27632 inhibits the reaction [lysophosphatidic acid results in increased expression of NPPA protein] (PMID 25449040)
- 4-amino-5-(4-methylphenyl)-7-(tert-butyl)pyrazolo(3,4-d)pyrimidine inhibits the reaction [lysophosphatidic acid results in increased activity of PAK1 protein] (PMID 11855845)
- diphenyleneiodonium inhibits the reaction [lysophosphatidic acid results in increased activity of PAK1 protein] (PMID 11855845)
- Genistein inhibits the reaction [lysophosphatidic acid results in increased activity of PAK1 protein] (PMID 11855845)
- Pertussis Toxin inhibits the reaction [lysophosphatidic acid results in increased activity of PAK1 protein] (PMID 11855845)
- bisindolylmaleimide I inhibits the reaction [lysophosphatidic acid results in increased activity of PLD1 protein] (PMID 11243883)
- Pertussis Toxin inhibits the reaction [lysophosphatidic acid results in increased activity of PLD1 protein] (PMID 11243883)
- toxB protein, Clostridium difficile inhibits the reaction [lysophosphatidic acid results in increased phosphorylation of PLD1 protein] (PMID 14769825)
- Y 27632 inhibits the reaction [lysophosphatidic acid results in increased phosphorylation of PPP1R12A protein] (PMID 25449040)
- [Wortmannin co-treated with lysophosphatidic acid] results in increased phosphorylation of PTK2 protein (PMID 10537051)
- 1-Butanol inhibits the reaction [lysophosphatidic acid results in increased phosphorylation of RPS6KB1 protein] (PMID 14769825)
- 2-(4-morpholinyl)-8-phenyl-4H-1-benzopyran-4-one inhibits the reaction [lysophosphatidic acid results in increased phosphorylation of RPS6KB1 protein] (PMID 14769825)
- exoenzyme C3, Clostridium botulinum inhibits the reaction [lysophosphatidic acid results in increased phosphorylation of RPS6KB1 protein] (PMID 14769825)

Effects on cell and tissue processes:
- lysophosphatidic acid results in increased cell population proliferation, in Muscle, Smooth, Vascular, Cell Line (PMID 2007576)
- lysophosphatidic acid results in increased cell population proliferation, in Mesangial Cells, Cells, Cultured (PMID 10052478)
- Mycophenolic Acid inhibits the reaction [lysophosphatidic acid results in increased cell population proliferation], in Mesangial Cells, Cells, Cultured (PMID 10052478)
- lysophosphatidic acid results in increased DNA replication, in Aorta, Thoracic, Myocytes, Smooth Muscle (PMID 9163328)
- Warfarin inhibits the reaction [lysophosphatidic acid results in increased DNA replication], in Aorta, Thoracic, Myocytes, Smooth Muscle (PMID 9163328)
- lysophosphatidic acid results in increased reactive oxygen species biosynthetic process, in Myocytes, Cardiac, Cells, Cultured (PMID 25449040)
